EC 3.4.21.37: leukocyte elastase (BRENDA) (part 9 of 12)
Reaction: Hydrolysis of proteins, including elastin. Preferential cleavage Val-/- > Ala-/-
Source tissue in Homo sapiens: leukocyte [Powers 1977, Nakajima 1979, Weale 1995, Nakao 1987, Potempa 1988, Campbell 2007, Ujiie 2008, Suzuki 2009, Salipante 2009, Feng 2013]; neutrophil [Heck 1985, Kawamura 2002, Edwards 1994, Ying 1993, Nakao 1987, Jones 2002, Maffia 2007, Rescher 2006, Thusberg 2006, Sonawane 2006, Kaellquist 2008, Kelly 2008, Averhoff 2008, Matsuoka 2008, Ekenaes 2008, Aimetti 2009, Shreder 2009, Skokowa 2009, Kawahara 2010, Ikegame 2010, Duvoix 2010, Ho 2009, Mulchande 2010, Kim 2009, Braun 2010]; neutrophil [Papayannopoulos 2010, Dokai 2011, Ungurs 2014, Popow-Stellmaszyk 2013, Lee 2013, Schmelzer 2012, Lee 2012, Fu 2018, Tan 2016, Yang 2016, Wiesmeier 2016, Macleod 2016, Jakimiuk 2021]; spleen [Starkey 1976, Barrett 1981]; granulocyte [Feinstein 1975, Ohlsson 1974, Bode 1986, Schietroma 2007]; leukocyte (polymorphonuclear leukocytes) [Pacholok 1995, Doring 1986, Doring 1995]; leukocyte (neutrophil leukocytes) [Barrett 1981]; polymorphonuclear cell [Barrett 1981]; synovial membrane [Barrett 1981]; lung [Kafienah 1998, Doring 1986, Jones 2002, Doring 1995, Uejima 1993, Rees 1997, Sonawane 2006, Woods 2005, Fischer 2009, Kawahara 2010, Fujii 2010, Abe 2009, Ho 2009, Topic 2011]; sputum [Kapui 2003, Doring 1986, Jones 2002, Doring 1995, Uejima 1993, Rees 1997, Roghanian 2006, Chan 2009, Guyot 2008, Ungurs 2014, Gregory 2015]; mast cell [Edwards 1994]; monocyte [Edwards 1994, Lee 2013]; commercial preparation [Sissi 2006, Rescher 2006, Suzuki 2009, Inoue 2009, Hsieh 2010, Braun 2010]; neutrophil (enzyme released from neutrophils during phagocytosis and upon cell death) [Sommerhoff 1991]; lung (lung secretions from lung of chronically infected patients suffering from bronchitis or cystic fibrosis) [Poncz 1988]; airway fluid [Shao 2005]; mucosa (neutrophil elastase exists in high concentrations (0.001-0.02 mM) in airway secretions of patiens with chronic inflammatory airway diseases and induces overproduction of MUC5AC mucin) [Shao 2005]; polymorphonuclear leukocyte (i.e. PMN) [Maffia 2007, Rescher 2006]; neutrophil (synthesis and subsequent release) [Roghanian 2006]; polymorphonuclear leukocyte [Lombard 2006, Schietroma 2007, Dell'Aica 2006, Alla 2008]; plasma [Schietroma 2007, Skokowa 2009, Mulchande 2010]; respiratory mucus [Sonawane 2006]; polymorphonuclear neutrophil (activated) [Campbell 2007]; sputum (purulent) [Campbell 2007]; commercial preparation (from polymorphonuclear leukocytes) [Dell'Aica 2006]; airway fluid (high enzyme levels in the airway fluid of patients with cystic fibrosis) [Woods 2005]
Source tissue in Homo sapiens: serum [de Lange 2009, Kelly 2008]; atherosclerotic plaque [Henriksen 2008]; HUVEC cell [Henriksen 2008]; umbilical vein endothelial cell [Henriksen 2008]; monocyte (small amounts of the enzyme are expressed by monocytes) [Roghanian 2008]; neutrophil (most abundant in neutrophils) [Roghanian 2008]; T-lymphocyte (small amounts of the enzyme are expressed by T-lymphocytes) [Roghanian 2008]; blood plasma [Nishiyama 2008, Wang 2009, Hashimoto 2008]; MV4-11 cell [Goulet 2008]; RS4-11 cell [Goulet 2008]; U-937 cell [Goulet 2008]; empyema fluid [Sullivan 2008]; epithelial cell (primary small airway epithelial cells) [Suzuki 2009]; lung (epithelium) [Suzuki 2009]; sputum (commercial preparation) [Suzuki 2009]; gingival fluid [Gruber 2010]; neutrophil (activated neutrophils release the catabolic enzyme neutrophil elastase) [Gruber 2010]; epithelial cell [Ewen 2010, Fischer 2009]; bronchoalveolar lavage [Fischer 2009]; neutrophil (formyl-L-methionyl-L-leucyl-L-phenylalanine-activated neutrophils) [Hsieh 2010]; polymorphonuclear neutrophil [Hajjar 2010]; bronchoalveolar lavage (of cystic fibrosis patients) [Duvoix 2010]; lung (the enzyme is commonly found in the lungs of cystic fibrosis patients) [Duvoix 2010]; respiratory smooth muscle [Ho 2009]; Pseudomonas aeruginosa-positive cystic fibrosis bronchoalveolar lavage fluid contains lower neutrophil serine protease inhibitor SLPI levels and higher neutrophil elastase activity compared to Pseudomonas aeruginosa-negative samples [Weldon 2009]; neutrophil (from peripheral blood) [Piper 2010, Jackson 2010]; patients of preterm show increased levels of granulocyte elastase in cervical secretions from 16 to 33 weeks gestation [Hayashi 2010]; sputum (from cystic fibrosis patients) [Jackson 2010]; plasma (leukocyte elastase-alpha1 protease inhibitor complex, quantitative determination, overview) [Zynek-Litwin 2010]; urine (leukocyte elastase-alpha1 protease inhibitor complex, quantitative determination, overview) [Zynek-Litwin 2010]; lung cancer cell (primary lung cancer) [Topic 2011]; HeLa cell [Papayannopoulos 2010]; HL-60 cell [Papayannopoulos 2010]; peripheral blood mononuclear cell [Papayannopoulos 2010]; THP-1 cell [Lee 2013]; decidual stromal cell [Pivetta 2014]; HT-1080 cell [Pivetta 2014]; HTR-8/SVneo cell [Pivetta 2014]; blood [Novovic 2013, Hochscherf 2018]; A-549 cell [Liu 2019]; MDA-MB-231 cell [Liu 2019]; RBL-2H3 cell [Liu 2019]; HEK-293-EBNA cell [Fu 2018]
Post-translational modification in Homo sapiens: glycoprotein [Barrett 1981, Hochscherf 2018]; glycoprotein (several isoforms differing in their extent of glycosylation) [Edwards 1994]; glycoprotein (the protein contains two asparagine-linked carbohydrate side chains) [Sinha 1987]; glycoprotein (two sugar chains attached to Asn159 and to residue 109) [Bode 1986]; glycoprotein (neutrophil elastase N95A/N144A glycosylation variant is located in the nucleus) [Salipante 2009]
Variants in Homo sapiens: A127P (a naturally occuring disease causing mutation, the mutation increase beta-aggregation propensity in the enzyme) [Thusberg 2006]; A57T (a naturally occuring disease causing mutation, the mutation causes loss of stability and affects enzyme stability) [Thusberg 2006]; C151S (a naturally occuring disease causing mutation, the mutation causes loss of stability) [Thusberg 2006]; C151Y (a naturally occuring disease causing mutation, the mutation causes loss of stability) [Thusberg 2006]; C71R (a naturally occuring disease causing mutation, the mutation causes loss of stability) [Thusberg 2006]; C71S (a naturally occuring disease causing mutation, the mutation causes loss of stability) [Thusberg 2006]; G210V (a naturally occuring disease causing mutation, the mutation increase beta-aggregation propensity in the enzyme) [Thusberg 2006]; G214R (a naturally occuring disease causing mutation, the mutation affects enzyme stability) [Thusberg 2006]; G85E (a naturally occuring disease causing mutation, the mutation causes loss of stability) [Thusberg 2006]; H53L (a naturally occuring disease causing mutation, the mutation increase beta-aggregation propensity in the enzyme) [Thusberg 2006]; I60T (a naturally occuring disease causing mutation, the mutation causes loss of stability) [Thusberg 2006]; L121P (a naturally occuring disease causing mutation, the mutation causes loss of stability and affects enzyme stability) [Thusberg 2006]; L152P (a naturally occuring disease causing mutation, the mutation causes loss of stability and affects enzyme stability) [Thusberg 2006]; L47P (a naturally occuring disease causing mutation, the mutation causes loss of stability and affects enzyme stability) [Thusberg 2006]; L84P (a naturally occuring disease causing mutation, the mutation causes loss of stability) [Thusberg 2006]; mutations in the HNE gene ela2 cause cyclic and congenital neutropenia [Thusberg 2006]; P205R (a naturally occuring disease causing mutation, the mutation causes loss of stability) [Thusberg 2006]; P42L (a naturally occuring disease causing mutation, the mutation increase beta-aggregation propensity in the enzyme) [Thusberg 2006]; R220Q (a naturally occuring disease causing mutation, the mutation causes loss of stability) [Thusberg 2006]; R81P (a naturally occuring disease causing mutation, the mutation causes loss of stability and affects enzyme stability) [Thusberg 2006]; S46F (a naturally occuring disease causing mutation, the mutation causes loss of stability and affects enzyme stability, and the mutation increase beta-aggregation propensity in the enzyme) [Thusberg 2006]
Variants in Homo sapiens: V101M (a naturally occuring disease causing mutation, the mutation affects enzyme stability) [Thusberg 2006]; V82M (a naturally occuring disease causing mutation, the mutation causes loss of stability and affects enzyme stability) [Thusberg 2006]; A213V (the mutant shows increased kcat and Km values compared to the wild type enzyme) [Averhoff 2008]; F192A (the mutant shows increased kcat and Km values compared to the wild type enzyme) [Averhoff 2008]; F192K (the mutant shows increased kcat and Km values compared to the wild type enzyme) [Averhoff 2008]; F215A (very low activity, the mutant shows decreased kcat and increased Km values compared to the wild type enzyme) [Averhoff 2008]; F215Y (the mutant shows decreased kcat and Km values compared to the wild type enzyme) [Averhoff 2008]; N98T (the mutant shows increased kcat and Km values compared to the wild type enzyme) [Averhoff 2008]; down (severe congenital neutropenia is a heterogeneous disorder of myelopoiesis, which follows an autosomal dominant or autosomal recessive pattern of inheritance, and leads to suppression of neutrophil elastase and reduced enzyme protein levels in plasma) [Skokowa 2009]; nuclear localization of neutrophil elastase enhances Gfi1 corepressor activity in reporter assays in recombinant NIH 3T3 cells. Silencing of neutrophil elastase, Gfi1, or PFAAP5 upregulates ELA2 and AZU1 in HL-60 promyelocytes [Salipante 2009]; N95A/N144A (the neutrophil elastase glycosylation variant is located in the nucleus) [Salipante 2009]; G185R (active site mutant) [Lee 2013]; G185R (the mutation is associated with congenital neutropenia) [Wiesmeier 2016]; S97L (the mutation is associated with cyclic neutropenia) [Wiesmeier 2016]
Subunits in Homo sapiens: x * 34400, SDS-PAGE [Feinstein 1975]; x * 34970, calculation from amino acid composition [Feinstein 1975]; three proteins with a slight difference in electrophoretic mobility: 33000 Da, 34000 Da and 36500 Da are detected by SDS-PAGE [Ohlsson 1974]; 3 polypeptides of 27500 Da, 28000 Da and 31000 Da are detected by SDS-PAGE [Junger 1992]; x * 25000-30000, SDS-PAGE [Doring 1986]; x * 29000, SDS-PAGE [Doring 1995, Yang 2016]; x * 30000 [Thusberg 2006]; x * 30000, SDS-PAGE [Feng 2013, Fu 2018, Wiesmeier 2016]; x * 29500, SDS-Page [Hochscherf 2018]; x * 23224 calculated from amino acid sequence [Hochscherf 2018]
Molecular weight in Homo sapiens: 34400 Da (x * 34400, SDS-PAGE) [Feinstein 1975]; 34970 Da (x * 34970, calculation from amino acid composition) [Feinstein 1975]; 28520 Da (unprocessed precursor consists of 267 amino acid residues) [Sinha 1987]; 29000 Da (x * 29000, SDS-PAGE) [Doring 1995]; 30000 Da (x * 30000) [Thusberg 2006]; 24000 Da (SDS-PAGE) [Padron-Barthe 2008]; 30000 Da (x * 30000, SDS-PAGE) [Feng 2013]
pH optimum in Homo sapiens: 8.2-9.2 (hydrolysis of azocasein or benzyloxycarbonyl-L-Ala 2-naphthyl ester) [Starkey 1976]; 8.5 (digestion of elastin) [Ohlsson 1974]; 8.5 [Barrett 1981, Junger 1992]; 7.4 (assay at) [Sissi 2006, Woods 2005, Shreder 2009, Hsieh 2010, Mulchande 2010, Braun 2010]; 7.5 (assay at) [Maffia 2007, Sonawane 2006, Xu 2010, Duvoix 2010, Weldon 2009, Kim 2009]; 8 (assay at) [Roghanian 2006, Ho 2009]; 7.6 (assay at) [Rescher 2006]; 8.6 (assay at) [Lombard 2006]; 7 (assay at) [Inoue 2009]
pH range in Homo sapiens: 6-9 (pH 6.0: about 50% of maximal activity, pH 9.0: about 95% of maximal activity) [Ohlsson 1974]
Temperature optimum in Homo sapiens: 37 °C (assay at) [Rescher 2006, Xu 2010, Inoue 2009, Duvoix 2010, Weldon 2009, Mulchande 2010, Kim 2009, Braun 2010]; 22 °C (assay at room temperature) [Lombard 2006, Sonawane 2006, Shreder 2009]; 23 °C (assay at) [Woods 2005]; 25 °C (assay at) [Hsieh 2010, Ho 2009]
pI in Homo sapiens: 8.77-9.15 [Barrett 1981]; 9.3 (isoelectric focusing, leukocyte elastase in complex with Pro44-eglin c) [Heinz 1989]; 11 (isoelectric focusing, leukocyte elastase) [Heinz 1989]; 9.4 [Kelly 2008]
Thermal stability in Homo sapiens: 56 °C (90 min, denaturation in presence of 1% SDS, 0.04 M dithiothreitol, 0.001 M EDTA) [Feinstein 1975]

References:
[Powers 1977] Powers, J.C.; Gupton, B.F.; Harley, A.D.; Nishino, N.; Whitley, R.J. Specificity of porcine pancreatic elastase, human leukocyte elastase and cathepsin G. Inhibition with peptide chloromethyl ketones (1977), Biochim. Biophys. Acta, 485, 156-166.
[Heck 1985] Heck, L.W.; Darby, W.L.; Hunter, F.A.; Bhown, A.; Miller, E.J.; Bennett, J.C. Isolation, characterization, and amino-terminal amino acid sequence analysis of human neutrophil elastase from normal donors (1985), Anal. Biochem., 149, 153-162.
[Starkey 1976] Starkey, P.M.; Barrett, A.J. Human lysosomal elastase. Catalytic and immunological properties (1976), Biochem. J., 155, 265-271.
[Feinstein 1975] Feinstein, G.; Janoff, A. A rapid method of purification of human granulocyte cationic neutral proteases: purification and further characterization of human granulocyte elastase (1975), Biochim. Biophys. Acta, 403, 493-505.
[Ohlsson 1974] Ohlsson, K.; Olsson, I. The neutral proteases of human granulocytes. Isolation and partial characterization of granulocyte elastases (1974), Eur. J. Biochem., 42, 519-527.
[Nakajima 1979] Nakajima, K.; Powers, J.C.; Ashe, B.M.; Zimmerman, M. Mapping the extended substrate binding site of cathepsin G and human leukocyte elastase. Studies with peptide substrates related to the alpha 1-protease inhibitor reactive site (1979), J. Biol. Chem., 254, 4027-4032.
[Pacholok 1995] Pacholok, S.G.; Davies, P.; Dorn, C.; Finke, P.; Hanlon, W.A.; Mumford, R.A.; Humes, J.L. Formation of polymorphonuclear leukocyte elastase:alpha1 proteinase inhibitor complex and Aalpha(1-21) fibrinopeptide in human blood stimulated with the calcium ionophore A23187. A model to characterize inhibitors of polymorphonuclear leukocyte elastase (1995), Biochem. Pharmacol., 49, 1513-1520.
[Barrett 1981] Barrett, A.J. Leukocyte elastase (1981), Methods Enzymol., 80, 581-588.
[Junger 1992] Junger, W.G.; Hallström, S.; Liu, F.C.; Redl, H.; Schlag, G. The enzymatic and release characteristics of sheep neutrophil elastase: a comparison with human neutrophil elastase (1992), Biol. Chem. Hoppe-Seyler, 373, 691-698.
[Weale 1995] Weale, C.A.; Bernstein, P.R.; Bryant, C.; Ceccarelli, C.; Damewood, J.R.; Earlay, R.; Feeney, S.W.; Gomes, B.; Kosmider, B.J.; Steelman, G.B.; Thomas, R.M.; Vacek, E.P.; Williams, J.C.; Wolanin, D.J.; Woolson, S. Nonpeptidic inhibitors of human leukocyte elastase. 5. Design, synthesis, and X-ray crystallography of a series of orally active 5-aminopyrimidin-6-one-containing trifluoromethyl ketones (1995), J. Med. Chem., 38, 98-108.
[Kafienah 1998] Kafienah, W.; Buttle, D.J.; Burnett, D.; Hollander, A.P. Cleavage of native type I collagen by human neutrophil elastase (1998), Biochem. J., 330, 897-902.
[Kapui 2003] Kapui, Z.; Varga, M.; Urban-Szabo, K.; Mikus, E.; Szabo, T.; Szeredi, J.; Batori, S.; Finance, O.; Aranyi, P. Biochemical and pharmacological characterization of 2-(9-(2-piperidinoethoxy)-4-oxo-4H-pyrido[1,2-a]pyrimidin-2-yloxymethyl)-4 -(1-methylethyl)-6-methoxy-1,2-benzisothiazol-3(2H)-one-1,1-dioxide (SSR69071), a novel, orally active elastase inhibitor (2003), J. Pharmacol. Exp. Ther., 305, 451-459.
[Kawamura 2002] Kawamura, T.; Okada, N.; Okada, H. Elastase from activated human neutrophils activates procarboxypeptidase R (2002), Microbiol. Immunol., 46, 225-230.
[Edwards 1994] Edwards, P.D.; Bernstein, P.R. Synthetic inhibitors of elastase (1994), Med. Res. Rev., 14, 127-194.
[Sinha 1987] Sinha, S.; Watorek, W.; Karr, S.; Giles, J.; Bode, W.; Travis, J. Primary structure of human neutrophil elastase (1987), Proc. Natl. Acad. Sci. USA, 84, 2228-2232.
[Bode 1986] Bode, W.; Wei, A.Z.; Huber, R.; Meyer, E.; Travis, J.; Neumann, S. X-ray crystal structure of the complex of human leukocyte elastase (PMN elastase) and the third domain of the turkey ovomucoid inhibitor (1986), EMBO J., 5, 2453-2458.
[Ying 1993] Ying, Q.L.; Simon, S.R. Kinetics of the inhibition of human leukocyte elastase by elafin, a 6-kilodalton elastase-specific inhibitor from human skin (1993), Biochemistry, 32, 1866-1874.
[Heinz 1989] Heinz, D.W.; Liersch, M.; Grutter, M.G. Crystallization of human leukocyte elastase with its inhibitor Pro44-eglin c (1989), J. Mol. Biol., 207, 641-642.
[Nakao 1987] Nakao, A.; Partis, R.A.; Jung, G.P.; Mueller, R.A. SC-39026, a specific human neutrophil elastase inhibitor (1987), Biochem. Biophys. Res. Commun., 147, 666-674.
[Sissi 2006] Sissi, C.; Lucatello, L.; Naggi, A.; Torri, G.; Palumbo, M. Interactions of low-molecular-weight semi-synthetic sulfated heparins with human leukocyte elastase and human Cathepsin G (2006), Biochem. Pharmacol., 71, 287-293.
[Doring 1986] Doring, G.; Goldstein, W.; Botzenhart, K.; Kharazmi, A.; Schiotz, P.O.; Hoiby, N.; Dasgupta, M. Elastase from polymorphonuclear leucocytes: a regulatory enzyme in immune complex disease (1986), Clin. Exp. Immunol., 64, 597-605.
[Sommerhoff 1991] Sommerhoff, C.P.; Krell, R.D.; Williams, J.L.; Gomes, B.C.; Strimpler, A.M.; Nadel, J.A. Inhibition of human neutrophil elastase by ICI 200,355 (1991), Eur. J. Pharmacol., 193, 153-158.
[Jones 2002] Jones, A.; Elphick, H.; Pettitt, E.; Everard, M.L.; Evans, G.S. Colistin stimulates the activity of neutrophil elastase and Pseudomonas aeruginosa elastase (2002), Eur. Respir. J., 19, 1136-1141.
[Poncz 1988] Poncz, L.; Jentoft, N.; Ho, M.C.; Dearborn, D.G. Kinetics of proteolysis of hog gastric mucin by human neutrophil elastase and by Pseudomonas aeruginosa elastase (1988), Infect. Immun., 56, 703-704.
[Potempa 1988] Potempa, J.; Dubin, A.; Watorek, W.; Travis, J. An elastase inhibitor from equine leukocyte cytosol belongs to the serpin superfamily. Further characterization and amino acid sequence of the reactive center (1988), J. Biol. Chem., 263, 7364-7369.
[Doring 1995] Doring, G.; Frank, F.; Boudier, C.; Herbert, S.; Fleischer, B.; Bellon, G. Cleavage of lymphocyte surface antigens CD2, CD4, and CD8 by polymorphonuclear leukocyte elastase and cathepsin G in patients with cystic fibrosis (1995), J. Immunol., 154, 4842-4850.
[Uejima 1993] Uejima, Y.; Kokubo, M.; Oshida, J.; Kawabata, H.; Kato, Y.; Fujii, K. 5-Methyl-4H-3,1-benzoxazin-4-one derivatives: specific inhibitors of human leukocyte elastase (1993), J. Pharmacol. Exp. Ther., 265, 516-523.
[Rees 1997] Rees, D.D.; Brain, J.D.; Wohl, M.E.; Humes, J.L.; Mumford, R.A. Inhibition of neutrophil elastase in CF sputum by L-658,758 (1997), J. Pharmacol. Exp. Ther., 283, 1201-1206.
[Shao 2005] Shao, M.X.; Nadel, J.A. Neutrophil elastase induces MUC5AC mucin production in human airway epithelial cells via a cascade involving protein kinase C, reactive oxygen species, and TNF-alpha-converting enzyme (2005), J. Immunol., 175, 4009-4016.
[Maffia 2007] Maffia, P.C.; Zittermann, S.E.; Scimone, M.L.; Tateosian, N.; Amiano, N.; Guerrieri, D.; Lutzky, V.; Rosso, D.; Romeo, H.E.; Garcia, V.E.; Issekutz, A.C.; Chuluyan, H.E. Neutrophil elastase converts human immature dendritic cells into transforming growth factor-beta1-secreting cells and reduces allostimulatory ability (2007), Am. J. Pathol., 171, 928-937.
[Roghanian 2006] Roghanian, A.; Drost, E.M.; MacNee, W.; Howie, S.E.; Sallenave, J.M. Inflammatory lung secretions inhibit dendritic cell maturation and function via neutrophil elastase (2006), Am. J. Respir. Crit. Care Med., 174, 1189-1198.
[Rescher 2006] Rescher, U.; Goebeler, V.; Wilbers, A.; Gerke, V. Proteolytic cleavage of annexin 1 by human leukocyte elastase (2006), Biochim. Biophys. Acta, 1763, 1320-1324.
[Lombard 2006] Lombard, C.; Arzel, L.; Bouchu, D.; Wallach, J.; Saulnier, J. Human leukocyte elastase hydrolysis of peptides derived from human elastin exon 24 (2006), Biochimie, 88, 1915-1921.
[Schietroma 2007] Schietroma, M.; Carlei, F.; Cappelli, S.; Pescosolido, A.; Lygidakis, N.J.; Amicucci, G. Effects of cholecystectomy (laparoscopic versus open) on PMN-elastase (2007), Hepatogastroenterology, 54, 342-345.
[Thusberg 2006] Thusberg, J.; Vihinen, M. Bioinformatic analysis of protein structure-function relationships: case study of leukocyte elastase (ELA2) missense mutations (2006), Hum. Mutat., 27, 1230-1243.
[Sonawane 2006] Sonawane, A.; Jyot, J.; During, R.; Ramphal, R. Neutrophil elastase an innate immunity effector molecule represses flagellin transcription in Pseudomonas aeruginosa (2006), Infect. Immun., 74, 6682 - 6689.
[Campbell 2007] Campbell, E.J.; Owen, C.A. The sulfate groups of chondroitin sulfate- and heparan sulfate-containing proteoglycans in neutrophil plasma membranes are novel binding sites for human leukocyte elastase and cathepsin G (2007), J. Biol. Chem., 282, 14645-14654.
[Dell'Aica 2006] Dell'Aica, I.; Sartor, L.; Galletti, P.; Giacomini, D.; Quintavalla, A.; Calabrese, F.; Giacometti, C.; Brunetta, E.; Piazza, F.; Agostini, C.; Garbisa, S. Inhibition of leukocyte elastase, polymorphonuclear chemoinvasion, and inflammation-triggered pulmonary fibrosis by a 4-alkyliden-beta-lactam with a galloyl moiety (2006), J. Pharmacol. Exp. Ther., 316, 539-546.
[Woods 2005] Woods, D.E.; Cantin, A.; Cooley, J.; Kenney, D.M.; Remold-O'Donnell, E. Aerosol treatment with MNEI suppresses bacterial proliferation in a model of chronic Pseudomonas aeruginosa lung infection (2005), Pediatr. Pulmonol., 39, 141-149.
[Chan 2009] Chan, S.C.; Leung, V.O.; Ip, M.S.; Shum, D.K. Shed syndecan-1 restricts neutrophil elastase from alpha1-antitrypsin in neutrophilic airway inflammation (2009), Am. J. Respir. Cell Mol. Biol., 41, 620-628.
[Padron-Barthe 2008] Padron-Barthe, L.; Courta, J.; Lepretre, C.; Nagbou, A.; Torriglia, A. Leukocyte Elastase Inhibitor, the precursor of L-DNase II, inhibits apoptosis by interfering with caspase-8 activation (2008), Biochim. Biophys. Acta, 1783, 1755-1766.
[Kaellquist 2008] Kaellquist, L.; Hansson, M.; Persson, A.M.; Janssen, H.; Calafat, J.; Tapper, H.; Olsson, I. The tetraspanin CD63 is involved in granule targeting of neutrophil elastase (2008), Blood, 112, 3444-3454.
[Alla 2008] Alla, V.; Kashyap, A.; Gregor, S.; Theobald, M.; Heid, H.; Galle, P.R.; Strand, D.; Strand, S. Human leukocyte elastase counteracts matrix metalloproteinase-7 induced apoptosis resistance of tumor cells (2008), Cancer Lett., 268, 331-339.
[de Lange 2009] de Lange, T.E.; Simsek, S.; Kramer, M.H.; Nanayakkara, P.W. A case of cocaine-induced panhypopituitarism with human neutrophil elastase-specific anti-neutrophil cytoplasmic antibodies (2009), Eur. J. Endocrinol., 160, 499-502.
[Kelly 2008] Kelly, E.; Greene, C.M.; McElvaney, N.G. Targeting neutrophil elastase in cystic fibrosis (2008), Expert Opin. Ther. Targets, 12, 145-157.
[Henriksen 2008] Henriksen, P.A.; Sallenave, J.M. Human neutrophil elastase: mediator and therapeutic target in atherosclerosis (2008), Int. J. Biochem. Cell Biol., 40, 1095-1100.
[Roghanian 2008] Roghanian, A.; Sallenave, J.M. Neutrophil elastase (NE) and NE inhibitors: canonical and noncanonical functions in lung chronic inflammatory diseases (cystic fibrosis and chronic obstructive pulmonary disease) (2008), J. Aerosol Med. Pulm. Drug Deliv., 21, 125-144.
[Nishiyama 2008] Nishiyama, T. Changes in polymorphonuclear leukocyte elastase concentrations and hemolysis parameters in patients transfused with different blood preparations, and in the blood preparations themselves (2008), J. Anesth., 22, 117-124.
[Guyot 2008] Guyot, N.; Butler, M.W.; McNally, P.; Weldon, S.; Greene, C.M.; Levine, R.L.; ONeill, S.J.; Taggart, C.C.; McElvaney, N.G. Elafin, an elastase-specific inhibitor, is cleaved by its cognate enzyme neutrophil elastase in sputum from individuals with cystic fibrosis (2008), J. Biol. Chem., 283, 32377-32385.
[Averhoff 2008] Averhoff, P.; Kolbe, M.; Zychlinsky, A.; Weinrauch, Y. Single residue determines the specificity of neutrophil elastase for Shigella virulence factors (2008), J. Mol. Biol., 377, 1053-1066.
[Ujiie 2008] Ujiie, Y.; Shimada, A.; Komatsu, K.; Gomi, K.; Oida, S.; Arai, T.; Fukae, M. Degradation of noncollagenous components by neutrophil elastase reduces the mechanical strength of rat periodontal ligament (2008), J. Periodont. Res., 43, 22-31.
[Goulet 2008] Goulet, B.; Markovic, Y.; Leduy, L.; Nepveu, A. Proteolytic processing of cut homeobox 1 by neutrophil elastase in the MV4;11 myeloid leukemia cell line (2008), Mol. Cancer Res., 6, 644-653.
[Matsuoka 2008] Matsuoka, T.; Jin, E.; Tachihara, A.; Ghazizadeh, M.; Nakajima, A.; Yoshino, S.; Katayama, Y.; Kawanami, O. Induction of pulmonary thromboembolism by neutrophil elastase in collagen-induced arthritis mice and effect of recombinant human soluble thrombomodulin (2008), Pathobiology, 75, 295-305.
[Ekenaes 2008] Ekenaes, C.; Zebrowska, A.; Schuler, B.; Vrede, T.; Andreasen, K.; Backlund, A.; Merfort, I.; Bohlin, L. Screening for anti-inflammatory activity of 12 Arnica (Asteraceae) species assessed by inhibition of NF-kappaB and release of human neutrophil elastase (2008), Planta Med., 74, 1789-1794.
[Wang 2009] Wang, Z.; Chen, F.; Zhai, R.; Zhang, L.; Su, L.; Lin, X.; Thompson, T.; Christiani, D.C. Plasma neutrophil elastase and elafin imbalance is associated with acute respiratory distress syndrome (ARDS) development (2009), PLoS ONE, 4, e4380.
[Sullivan 2008] Sullivan, A.L.; Dafforn, T.; Hiemstra, P.S.; Stockley, R.A. Neutrophil elastase reduces secretion of secretory leukoproteinase inhibitor (SLPI) by lung epithelial cells: role of charge of the proteinase-inhibitor complex (2008), Respir. Res., 9, 60.
[Hashimoto 2008] Hashimoto, S.; Okayama, Y.; Shime, N.; Kimura, A.; Funakoshi, Y.; Kawabata, K.; Ishizaka, A.; Amaya, F. Neutrophil elastase activity in acute lung injury and respiratory distress syndrome (2008), Respirology, 13, 581-584.
[Suzuki 2009] Suzuki, T.; Yamashita, C.; Zemans, R.L.; Briones, N.; Van Linden, A.; Downey, G.P. Leukocyte elastase induces lung epithelial apoptosis via a PAR-1-, NF-kappaB-, and p53-dependent pathway (2009), Am. J. Respir. Cell Mol. Biol., 41, 742-755.
[Aimetti 2009] Aimetti, A.A.; Tibbitt, M.W.; Anseth, K.S. Human neutrophil elastase responsive delivery from poly(ethylene glycol) hydrogels (2009), Biomacromolecules, 10, 1484-1489.
[Shreder 2009] Shreder, K.R.; Cajica, J.; Du, L.; Fraser, A.; Hu, Y.; Kohno, Y.; Lin, E.C.; Liu, S.J.; Okerberg, E.; Pham, L.; Wu, J.; Kozarich, J.W. Synthesis and optimization of 2-pyridin-3-yl-benzo[d][1,3]oxazin-4-one based inhibitors of human neutrophil elastase (2009), Bioorg. Med. Chem. Lett., 19, 4743-4746.
[Xu 2010] Xu, G.H.; Kim, Y.H.; Chi, S.W.; Choo, S.J.; Ryoo, I.J.; Ahn, J.S.; Yoo, I.D. Evaluation of human neutrophil elastase inhibitory effect of iridoid glycosides from Hedyotis diffusa (2010), Bioorg. Med. Chem. Lett., 20, 513-515.
[Inoue 2009] Inoue, Y.; Omodani, T.; Shiratake, R.; Okazaki, H.; Kuromiya, A.; Kubo, T.; Sato, F. Development of a highly water-soluble peptide-based human neutrophil elastase inhibitor; AE-3763 for treatment of acute organ injury (2009), Bioorg. Med. Chem., 17, 7477-7486.
[Skokowa 2009] Skokowa, J.; Fobiwe, J.P.; Dan, L.; Thakur, B.K.; Welte, K. Neutrophil elastase is severely down-regulated in severe congenital neutropenia independent of ELA2 or HAX1 mutations but dependent on LEF-1 (2009), Blood, 114, 3044-3051.
[Gruber 2010] Gruber, R.; Nadir, J.; Haas, R. Neutrophil elastase activity and concentrations of interleukin1-beta in crevicular fluid after immediate replacement and immediate loading of implants (2010), Br. J. Oral Maxillofac. Surg., 48, 228-231.
[Ewen 2010] Ewen, D.; Clarke, S.L.; Smith, J.R.; Berger, C.; Salmon, G.; Trevethick, M.; Shute, J.K. The role of protease-activated receptors PAR-1 and PAR-2 in the repair of 16HBE 14o(-) epithelial cell monolayers in vitro (2010), Clin. Exp. Allergy, 40, 435-449.
[Fischer 2009] Fischer, B.M.; Domowicz, D.A.; Zheng, S.; Carter, J.L.; McElvaney, N.G.; Taggart, C.; Lehmann, J.R.; Voynow, J.A.; Ghio, A.J. Neutrophil elastase increases airway epithelial nonheme iron levels (2009), Clin. Transl. Sci., 2, 333-339.
[Kawahara 2010] Kawahara, Y.; Ninomiya, I.; Fujimura, T.; Funaki, H.; Nakagawara, H.; Takamura, H.; Oyama, K.; Tajima, H.; Fushida, S.; Inaba, H.; Kayahara, M. Prospective randomized controlled study on the effects of perioperative administration of a neutrophil elastase inhibitor to patients undergoing video-assisted thoracoscopic surgery for thoracic esophageal cancer (2010), Dis. Esophagus, 23, 329-339.
[Hsieh 2010] Hsieh, P.W.; Yu, H.P.; Chang, Y.J.; Hwang, T.L. Synthesis and evaluation of benzoxazinone derivatives on activity of human neutrophil elastase and on hemorrhagic shock-induced lung injury in rats (2010), Eur. J. Med. Chem., 45, 3111-3115.
[Hajjar 2010] Hajjar, E.; Broemstrup, T.; Kantari, C.; Witko-Sarsat, V.; Reuter, N. Structures of human proteinase 3 and neutrophil elastase - so similar yet so different (2010), FEBS J., 277, 2238-2254.
[Ikegame 2010] Ikegame, Y.; Yamashita, K.; Hayashi, S.I.; Yoshimura, S.I.; Nakashima, S.; Iwama, T. Neutrophil elastase inhibitor prevents ischemic brain damage via reduction of vasogenic edema (2010), Hypertens. Res., 33, 703-707.
[Duvoix 2010] Duvoix, A.; Mackay, R.M.; Henderson, N.; McGreal, E.; Postle, A.; Reid, K.; Clark, H. Physiological concentration of calcium inhibits elastase-induced cleavage of a functional recombinant fragment of surfactant protein D (2010), Immunobiology, 216, 72-79.
[Fujii 2010] Fujii, M.; Miyagi, Y.; Bessho, R.; Nitta, T.; Ochi, M.; Shimizu, K. Effect of a neutrophil elastase inhibitor on acute lung injury after cardiopulmonary bypass (2010), Interact. Cardiovasc. Thorac. Surg., 10, 859-862.
[Abe 2009] Abe, T.; Usui, A.; Oshima, H.; Akita, T.; Ueda, Y. A pilot randomized study of the neutrophil elastase inhibitor, Sivelestat, in patients undergoing cardiac surgery (2009), Interact. Cardiovasc. Thorac. Surg., 9, 236-240.
[Ho 2009] Ho, S.C.; Lee, K.Y.; Chan, Y.F.; Kuo, L.W.; Ito, K.; Adcock, I.M.; Chen, B.C.; Sheu, J.R.; Lin, C.H.; Kuo, H.P. Neutrophil elastase represses IL-8/CXCL8 synthesis in human airway smooth muscle cells through induction of NF-kappa B repressing factor (2009), J. Immunol., 183, 411-420.
[Weldon 2009] Weldon, S.; McNally, P.; McElvaney, N.G.; Elborn, J.S.; McAuley, D.F.; Wartelle, J.; Belaaouaj, A.; Levine, R.L.; Taggart, C.C. Decreased levels of secretory leucoprotease inhibitor in the Pseudomonas-infected cystic fibrosis lung are due to neutrophil elastase degradation (2009), J. Immunol., 183, 8148-8156.
[Piper 2010] Piper, M.G.; Massullo, P.R.; Loveland, M.; Druhan, L.J.; Kindwall-Keller, T.L.; Ai, J.; Copelan, A.; Avalos, B.R. Neutrophil elastase downmodulates native G-CSFR expression and granulocyte-macrophage colony formation (2010), J. Inflamm., 7, 5.
[Mulchande 2010] Mulchande, J.; Oliveira, R.; Carrasco, M.; Gouveia, L.; Guedes, R.C.; Iley, J.; Moreira, R. 4-Oxo-beta-lactams (azetidine-2,4-diones) are potent and selective inhibitors of human leukocyte elastase (2010), J. Med. Chem., 53, 241-253.
[Kim 2009] Kim, Y.H.; Ryoo, I.J.; Choo, S.J.; Xu, G.H.; Lee, S.; Seok, S.J.; Bae, K.; Yoo, I.D. Clitocybin D, a novel human neutrophil elastase inhibitor from the culture broth of Clitocybe aurantiaca (2009), J. Microbiol. Biotechnol., 19, 1139-1141.
[Hayashi 2010] Hayashi, M.; Oya, A.; Miyake, H.; Nakai, A.; Takeshita, T. Effect of urinary trypsin inhibitor on preterm labor with high granulocyte elastase concentration in cervical secretions (2010), J. Nippon Med. Sch., 77, 80-85.
[Braun 2010] Braun, B.C.; Meyer, H.A.; Reetz, A.; Fuhrmann, U.; Koehrle, J. Effect of mutations of the human serpin protein corticosteroid-binding globulin on cortisol-binding, thermal and protease sensitivity (2010), J. Steroid Biochem. Mol. Biol., 120, 30-37.
[Salipante 2009] Salipante, S.J.; Rojas, M.E.; Korkmaz, B.; Duan, Z.; Wechsler, J.; Benson, K.F.; Person, R.E.; Grimes, H.L.; Horwitz, M.S. Contributions to neutropenia from PFAAP5 (N4BP2L2), a novel protein mediating transcriptional repressor cooperation between Gfi1 and neutrophil elastase (2009), Mol. Cell. Biol., 29, 4394-4405.
[Jackson 2010] Jackson, P.L.; Xu, X.; Wilson, L.; Weathington, N.M.; Clancy, J.P.; Blalock, J.E.; Gaggar, A. Human neutrophil elastase-mediated cleavage sites of MMP-9 and TIMP-1: implications to cystic fibrosis proteolytic dysfunction (2010), Mol. Med., 16, 159-166.
[Zynek-Litwin 2010] Zynek-Litwin, M.; Kuzniar, J.; Marchewka, Z.; Kopec, W.; Kusztal,M.; Patrzalek, D.; Biecek, P.; Klinger, M. Plasma and urine leukocyte elastase-alpha1 protease inhibitor complex as a marker of early and long-term kidney graft function (2010), Nephrol. Dial. Transplant., 25, 2346-2351.
[Topic 2011] Topic, A.; Ljujic, M.; Nikolic, A.; Petrovic-Stanojevic, N.; Dopudja-Pantic, V.; Mitic-Milikic, M.; Radojkovic, D. Alpha-1-antitrypsin phenotypes and neutrophil elastase gene promoter polymorphisms in lung cancer (2011), Pathol. Oncol. Res., 17, 75-80.
[Papayannopoulos 2010] Papayannopoulos, V.; Metzler, K.D.; Hakkim, A.; Zychlinsky, A. Neutrophil elastase and myeloperoxidase regulate the formation of neutrophil extracellular traps (2010), J. Cell Biol., 191, 677-691.
[Dokai 2011] Dokai, M.; Madoiwa, S.; Yasumoto, A.; Kashiwakura, Y.; Ishiwata, A.; Sakata, A.; Makino, N.; Ohmori, T.; Mimuro, J.; Sakata, Y. Local regulation of neutrophil elastase activity by endogenous alpha1-antitrypsin in lipopolysaccharide-primed hematological cells (2011), Thromb. Res., 128, 283-292.
[Ungurs 2014] Ungurs, M.J.; Sinden, N.J.; Stockley, R.A. Progranulin is a substrate for neutrophil-elastase and proteinase-3 in the airway and its concentration correlates with mediators of airway inflammation in COPD (2014), Am. J. Physiol. Lung Cell Mol. Physiol., 306, L80-L87.
[Popow-Stellmaszyk 2013] Popow-Stellmaszyk, J.; Wysocka, M.; Lesner, A.; Korkmaz, B.; Rolka, K. A new proteinase 3 substrate with improved selectivity over human neutrophil elastase (2013), Anal. Biochem., 442, 75-82.
[Lee 2013] Lee, H.H.; Sung, M.H. The neutrophil elastase mutant affects viability and differentiation of the human monocytic THP-1 cell (2013), Cell Biochem. Funct., 31, 305-311.
[Schmelzer 2012] Schmelzer, C.E.; Jung, M.C.; Wohlrab, J.; Neubert, R.H.; Heinz, A. Does human leukocyte elastase degrade intact skin elastin? (2012), FEBS J., 279, 4191-4200.
[Lee 2012] Lee, I.; Bae, K.; Kuk Yoo, J.; Ryoo, I.; Kim, B.; Seog Ahn, J.; Yoo, I. Inhibition of human neutrophil elastase by ergosterol derivatives from the mycelium of Phellinus linteus (2012), J. Antibiot., 65, 437-440.
[Gregory 2015] Gregory, A.D.; Kliment, C.R.; Metz, H.E.; Kim, K.H.; Kargl, J.; Agostini, B.A.; Crum, L.T.; Oczypok, E.A.; Oury, T.A.; Houghton, A.M. Neutrophil elastase promotes myofibroblast differentiation in lung fibrosis (2015), J. Leukoc. Biol., 98, 143-152.
[Pivetta 2014] Pivetta, E.; Danussi, C.; Wassermann, B.; Modica, T.M.; Del Bel Belluz, L.; Canzonieri, V.; Colombatti, A.; Spessotto, P. Neutrophil elastase-dependent cleavage compromises the tumor suppressor role of EMILIN1 (2014), Matrix Biol., 34, 22-32.
[Feng 2013] Feng, L.; Liu, X.; Zhu, W.; Guo, F.; Wu, Y.; Wang, R.; Chen, K.; Huang, C.; Li, Y. Inhibition of human neutrophil elastase by pentacyclic triterpenes (2013), PLoS ONE, 8, e82794.
[Novovic 2013] Novovic, S.; Andersen, A.M.; Nord, M.; Astrand, M.; Ottosson, T.; Jorgensen, L.N.; Hansen, M.B. Activity of neutrophil elastase reflects the progression of acute pancreatitis (2013), Scand. J. Clin. Lab. Invest., 73, 485-493.
[Hochscherf 2018] Hochscherf, J.; Pietsch, M.; Tieu, W.; Kuan, K.; Abell, A.D.; Guetschow, M.; Niefind, K. Crystal structure of highly glycosylated human leukocyte elastase in complex with an S2 site binding inhibitor (2018), Acta Crystallogr. Sect. F, 74, 480-489 .
[Liu 2019] Liu, S.Y.; Xiong, H.; Li, R.R.; Yang, W.C.; Yang, G.F. Activity-based near-infrared fluorogenic probe for enabling in vitro and in vivo profiling of neutrophil elastase (2019), Anal. Chem., 91, 3877-3884 .
[Fu 2018] Fu, Z.; Thorpe, M.; Akula, S.; Chahal, G.; Hellman, L.T. Extended cleavage specificity of human neutrophil elastase, human proteinase 3, and their distant ortholog clawed frog PR3 - three elastases with similar primary but different extended specificities and stability (2018), Front. Immunol., 9, 2387 .
[Tan 2016] Tan, X.F.; Kim, D.W.; Song, Y.H.; Kim, J.Y.; Yuk, H.J.; Wang, Y.; Curtis-Long, M.J.; Park, K.H. Human neutrophil elastase inhibitory potential of flavonoids from Campylotropis hirtella and their kinetics (2016), J. Enzyme Inhib. Med. Chem., 31, 16-22 .
[Yang 2016] Yang, R.; Zhong, L.; Yang, X.Q.; Jiang, K.L.; Li, L.; Song, H.; Liu, B.Z. Neutrophil elastase enhances the proliferation and decreases apoptosis of leukemia cells via activation of PI3K/Akt signaling (2016), Mol. Med. Rep., 13, 4175-4182 .
[Wiesmeier 2016] Wiesmeier, M.; Gautam, S.; Kirschnek, S.; Haecker, G. Characterisation of neutropenia-associated neutrophil elastase mutations in a murine differentiation model in vitro and in vivo (2016), PLoS ONE, 11, e0168055 .
[Macleod 2016] Macleod, T.; Doble, R.; McGonagle, D.; Wasson, C.W.; Alase, A.; Stacey, M.; Wittmann, M. Neutrophil elastase-mediated proteolysis activates the anti-inflammatory cytokine IL-36 receptor antagonist (2016), Sci. Rep., 6, 24880 .
[Jakimiuk 2021] Jakimiuk, K.; Gesek, J.; Atanasov, A.G.; Tomczyk, M. Flavonoids as inhibitors of human neutrophil elastase (2021), J. Enzyme Inhib. Med. Chem., 36, 1016-1028.